Increased, pulmonary edema
Key event 2316, AOP-Wiki

Level of organisation: Organ
Organ: lung
Component: process Pulmonary edema (HP:0100598), object lung (UBERON:0002048), action increased
Upstream events: Increase, Cell death
Taxa (evidence): rodents (high), humans (high)
Life stages: All life stages (high)
Sex: Unspecific (high)

Part of:
- Inhibition, cytochrome oxidase leads to Increased, pulmonary edema (AOP 573, as adverse outcome)

How it works:
Increased pulmonary edema refers to the increased buildup of fluid in lungs due to injury, particularly damage to the alveolar epithelium layer leading to fluid leakage resulting in fluid buildup (Herrero et al. 2018).

How it is measured or detected:
Increased pulmonary edema is detected from histological examination. Clinically, chest x-rays, ultrasound, and other imaging techniques can be used.

Taxonomic applicability:
Life Stage: Applies to all life stages after development of lungs.
Sex: Applies to both males and females.
Taxonomic: Primarily studied in humans and laboratory rodents. Plausible for most mammals due to similar lung architecture.

References:
Herrero, R., Sanchez, G., and Lorente, J.A. 2018. New insights into the mechanisms of pulmonary edema in acute lung injury. Annals of Translational Medicine 6(2):32.
OECD. 2018a. Test No. 412: Subacute Inhalation Toxicity: 28-Day Study, OECD Guidelines for the Testing of Chemicals, Section 4, OECD Publishing, Paris, https://doi.org/10.1787/9789264070783-en (accessed on 24 March 2025).
OECD. 2018b. Test No. 413: Subchronic Inhalation Toxicity: 90-day Study, OECD Guidelines for the Testing of Chemicals, Section 4, OECD Publishing, Paris, https://doi.org/10.1787/9789264070806-en (accessed on 24 March 2025).
OECD. 2024. Test No. 403: Acute Inhalation Toxicity, OECD Guidelines for the Testing of Chemicals, Section 4, OECD Publishing, Paris, https://doi.org/10.1787/9789264070608-en (accessed on 24 March 2025).